ModelSEED biochemistry: compounds

tetratriacontanyl hexadecanoate (cpd24869): formula C50H100O2, charge 0, mass 732.0; SMILES CCCCCCCCCCCCCCCCCCCCCCCCCCCCCCCCCCOC(=O)CCCCCCCCCCCCCCC; InChIKey RXRMVTCLUMJEEX-UHFFFAOYSA-N; synonyms tetratriacontyl hexadecanoate; MetaCyc CPD-7772
tetratriacontanyl octadecanoate (cpd24870): formula C52H104O2, charge 0, mass 760.0; SMILES CCCCCCCCCCCCCCCCCCCCCCCCCCCCCCCCCCOC(=O)CCCCCCCCCCCCCCCCC; InChIKey DZDREQZBAUDGOR-UHFFFAOYSA-N; synonyms tetratriacontyl octadecanoate; MetaCyc CPD-7773
triacontanyl eicosanoate (cpd24871): formula C50H100O2, charge 0, mass 732.0; SMILES CCCCCCCCCCCCCCCCCCCCCCCCCCCCCCOC(=O)CCCCCCCCCCCCCCCCCCC; InChIKey ZWQUJGOCUREOQY-UHFFFAOYSA-N; synonyms triacontanyl icosanoate; triacontyl eicosanoate; triacontyl icosanoate; MetaCyc CPD-7774
triacontanyl docosanoate (cpd24872): formula C52H104O2, charge 0, mass 760.0; SMILES CCCCCCCCCCCCCCCCCCCCCCCCCCCCCCOC(=O)CCCCCCCCCCCCCCCCCCCCC; InChIKey HGUFFVLRURPLNF-UHFFFAOYSA-N; synonyms triacontyl docosanoate; MetaCyc CPD-7775
myricin (cpd24873): formula C46H92O2, charge 0, mass 676.0; SMILES CCCCCCCCCCCCCCCCCCCCCCCCCCCCCCOC(=O)CCCCCCCCCCCCCCC; InChIKey KMEHEQFDWWYZIO-UHFFFAOYSA-N; synonyms myricyl palmitate; triacontanyl hexadecanoate; triacontyl hexadecanoate; triacontyl palmitate; MetaCyc CPD-7776
triacontanyl octadecanoate (cpd24874): formula C48H96O2, charge 0, mass 704.0; SMILES CCCCCCCCCCCCCCCCCCCCCCCCCCCCCCOC(=O)CCCCCCCCCCCCCCCCC; InChIKey MCKOIWODXJUGJH-UHFFFAOYSA-N; MetaCyc CPD-7777
triacontanyl tetracosanoate (cpd24875): formula C54H108O2, charge 0, mass 788.0; SMILES CCCCCCCCCCCCCCCCCCCCCCCCCCCCCCOC(=O)CCCCCCCCCCCCCCCCCCCCCCC; InChIKey JFWJJUJNMBUSTI-UHFFFAOYSA-N; synonyms triacontyl tetracosanoate; MetaCyc CPD-7778
octacosanyl tetracosanoate (cpd24876): formula C52H104O2, charge 0, mass 760.0; SMILES CCCCCCCCCCCCCCCCCCCCCCCCCCCCOC(=O)CCCCCCCCCCCCCCCCCCCCCCC; InChIKey WPLMXUJKYRLYBB-UHFFFAOYSA-N; synonyms octacosyl tetracosanoate; MetaCyc CPD-7779
octacosanyl octadecanoate (cpd24877): formula C46H92O2, charge 0, mass 676.0; SMILES CCCCCCCCCCCCCCCCCCCCCCCCCCCCOC(=O)CCCCCCCCCCCCCCCCC; InChIKey QTWPQFAZCSBPPM-UHFFFAOYSA-N; MetaCyc CPD-7780
octacosanyl hexadecanoate (cpd24878): formula C44H88O2, charge 0, mass 648.0; SMILES CCCCCCCCCCCCCCCCCCCCCCCCCCCCOC(=O)CCCCCCCCCCCCCCC; InChIKey DUUVLSQFLIAPFQ-UHFFFAOYSA-N; synonyms octacosyl hexadecanoate; MetaCyc CPD-7781
octacosanyl eicosanoate (cpd24879): formula C48H96O2, charge 0, mass 704.0; SMILES CCCCCCCCCCCCCCCCCCCCCCCCCCCCOC(=O)CCCCCCCCCCCCCCCCCCC; InChIKey KLWFPPBLCATZNG-UHFFFAOYSA-N; synonyms octacosanyl icosanoate; octacosyl eicosanoate; octacosyl icosanoate; MetaCyc CPD-7782
octacosanyl docosanoate (cpd24880): formula C50H100O2, charge 0, mass 732.0; SMILES CCCCCCCCCCCCCCCCCCCCCCCCCCCCOC(=O)CCCCCCCCCCCCCCCCCCCCC; InChIKey UCTMJUYTYVQCQC-UHFFFAOYSA-N; synonyms octacosyl docosanoate; MetaCyc CPD-7783
hexadecyl tetracosanoate (cpd24881): formula C40H80O2, charge 0, mass 592.0; SMILES CCCCCCCCCCCCCCCCCCCCCCCC(=O)OCCCCCCCCCCCCCCCC; InChIKey MDNBVAWRKHRHFB-UHFFFAOYSA-N; MetaCyc CPD-7784
hexadecyl octacosanoate (cpd24882): formula C44H88O2, charge 0, mass 648.0; SMILES CCCCCCCCCCCCCCCCCCCCCCCCCCCC(=O)OCCCCCCCCCCCCCCCC; InChIKey WRLDVWWFWXVRMH-UHFFFAOYSA-N; MetaCyc CPD-7785
hexadecyl hexacosanoate (cpd24883): formula C42H84O2, charge 0, mass 620.0; SMILES CCCCCCCCCCCCCCCCCCCCCCCCCC(=O)OCCCCCCCCCCCCCCCC; InChIKey IIWLDEGUWUNAAK-UHFFFAOYSA-N; MetaCyc CPD-7786
hexadecyl eicosanoate (cpd24884): formula C36H72O2, charge 0, mass 536.0; SMILES CCCCCCCCCCCCCCCCCCCC(=O)OCCCCCCCCCCCCCCCC; InChIKey HLMWYHUZJJGPTR-UHFFFAOYSA-N; synonyms hexadecyl icosanoate; MetaCyc CPD-7787
docosanoic acid, hexadecyl ester (cpd24885): formula C38H76O2, charge 0, mass 564.0; SMILES CCCCCCCCCCCCCCCCCCCCCC(=O)OCCCCCCCCCCCCCCCC; InChIKey UEDYHQHDUXDFGA-UHFFFAOYSA-N; synonyms hexadecyl docosanoate; MetaCyc CPD-7788
butanamide, 4-amino (cpd24886): formula C4H11N2O, charge 1, mass 102.0; SMILES NC(=O)CCC[NH3+]; InChIKey WCVPFJVXEXJFLB-UHFFFAOYSA-O; synonyms gamma-aminobutyramide; gamma-aminobutyric acid amide; MetaCyc CPD-7789
6-aminocaproamide (cpd24887): formula C6H15N2O, charge 1, mass 130.0; SMILES NC(=O)CCCCC[NH3+]; InChIKey ZLHYDRXTDZFRDZ-UHFFFAOYSA-O; synonyms 6-aminohexanamide; epsilon-aminocaproamide; hexanamide, 6-amino; MetaCyc CPD-7790
hexacosanyl octadecanoate (cpd24888): formula C44H88O2, charge 0, mass 648.0; SMILES CCCCCCCCCCCCCCCCCCCCCCCCCCOC(=O)CCCCCCCCCCCCCCCCC; InChIKey NHKDEMRRYWOJOF-UHFFFAOYSA-N; MetaCyc CPD-7791
hexacosanyl hexadecanoate (cpd24889): formula C42H84O2, charge 0, mass 620.0; SMILES CCCCCCCCCCCCCCCCCCCCCCCCCCOC(=O)CCCCCCCCCCCCCCC; InChIKey BAIZLGVGMIENLK-UHFFFAOYSA-N; synonyms hexacosyl hexadecanoate; MetaCyc CPD-7792
hexacosanyl hexacosanoate (cpd24890): formula C52H104O2, charge 0, mass 760.0; SMILES CCCCCCCCCCCCCCCCCCCCCCCCCCOC(=O)CCCCCCCCCCCCCCCCCCCCCCCCC; InChIKey QZZYOHURAFAUTB-UHFFFAOYSA-N; synonyms hexacosyl hexacosanoate; MetaCyc CPD-7793
hexacosanyl eicosanoate (cpd24891): formula C46H92O2, charge 0, mass 676.0; SMILES CCCCCCCCCCCCCCCCCCCCCCCCCCOC(=O)CCCCCCCCCCCCCCCCCCC; InChIKey OHKNJNVJDAVZRL-UHFFFAOYSA-N; synonyms hexacosanyl icosanoate; hexacosyl eicosanoate; hexacosyl icosanoate; MetaCyc CPD-7794
hexacosanyl docosanoate (cpd24892): formula C48H96O2, charge 0, mass 704.0; SMILES CCCCCCCCCCCCCCCCCCCCCCCCCCOC(=O)CCCCCCCCCCCCCCCCCCCCC; InChIKey ASDQNVLYLQCRFG-UHFFFAOYSA-N; synonyms hexacosyl docosanoate; MetaCyc CPD-7795
eicosanyl tetracosanoate (cpd24893): formula C44H88O2, charge 0, mass 648.0; SMILES CCCCCCCCCCCCCCCCCCCCCCCC(=O)OCCCCCCCCCCCCCCCCCCCC; InChIKey RFHRGZFSUYLHNL-UHFFFAOYSA-N; synonyms eicosyl tetracosanoate; icosyl tetracosanoate; MetaCyc CPD-7796
eicosanyl octadecanoate (cpd24894): formula C38H76O2, charge 0, mass 564.0; SMILES CCCCCCCCCCCCCCCCCCCCOC(=O)CCCCCCCCCCCCCCCCC; InChIKey SOCXDNMHDNVKIL-UHFFFAOYSA-N; synonyms eicosyl octadecanoate; icosyl octadecanoate; MetaCyc CPD-7797
eicosanyl octacosanoate (cpd24895): formula C48H96O2, charge 0, mass 704.0; SMILES CCCCCCCCCCCCCCCCCCCCCCCCCCCC(=O)OCCCCCCCCCCCCCCCCCCCC; InChIKey UFBOKQWTKSIZPD-UHFFFAOYSA-N; synonyms icosyl octacosanoate; MetaCyc CPD-7798
eicosanyl hexadecanoate (cpd24896): formula C36H72O2, charge 0, mass 536.0; SMILES CCCCCCCCCCCCCCCCCCCCOC(=O)CCCCCCCCCCCCCCC; InChIKey OMQAAHBXTQQRLA-UHFFFAOYSA-N; synonyms Hexadecanoic acid, eicosyl ester; Icosyl palmitate; Palmitic acid, eicosyl ester; arachidyl palmitate; eicosyl hexadecanoate; eicosyl palmitate; icosyl hexadecanoate; MetaCyc CPD-7799; ChEBI 84065; reaction: Palmitoyl-CoA + 1-eicosanol <=> CoA + eicosanyl hexadecanoate (rxn51857)
eicosanyl hexacosanoate (cpd24897): formula C46H92O2, charge 0, mass 676.0; SMILES CCCCCCCCCCCCCCCCCCCCCCCCCC(=O)OCCCCCCCCCCCCCCCCCCCC; InChIKey QUULGYZOHAYXQD-UHFFFAOYSA-N; synonyms eicosyl hexacosanoate; icosyl hexacosanoate; MetaCyc CPD-7800
eicosanyl eicosanoate (cpd24898): formula C40H80O2, charge 0, mass 592.0; SMILES CCCCCCCCCCCCCCCCCCCCOC(=O)CCCCCCCCCCCCCCCCCCC; InChIKey VJFBRZCPEBSUHG-UHFFFAOYSA-N; synonyms arachidyl arachidate; eicosanyl icosanoate; eicosyl eicosanoate; icosyl icosanoate; MetaCyc CPD-7801
arachicyl behenate (cpd24899): formula C42H84O2, charge 0, mass 620.0; SMILES CCCCCCCCCCCCCCCCCCCCCC(=O)OCCCCCCCCCCCCCCCCCCCC; InChIKey JWEYEHAVGPUUDR-UHFFFAOYSA-N; synonyms docosanoic acid, eicosanyl ester; docosanoic acid, eicosyl ester; eicosanyl docosanoate; eicosyl docosanoate; icosyl docosanoate; MetaCyc CPD-7802
dotriacontanyl octadecanoate (cpd24900): formula C50H100O2, charge 0, mass 732.0; SMILES CCCCCCCCCCCCCCCCCCCCCCCCCCCCCCCCOC(=O)CCCCCCCCCCCCCCCCC; InChIKey NJDJRSMDOHDHIH-UHFFFAOYSA-N; synonyms dotriacontyl octadecanoate; MetaCyc CPD-7813
dotriacontanyl docosanoate (cpd24901): formula C54H108O2, charge 0, mass 788.0; SMILES CCCCCCCCCCCCCCCCCCCCCCCCCCCCCCCCOC(=O)CCCCCCCCCCCCCCCCCCCCC; InChIKey OLHNYHSJXVMISD-UHFFFAOYSA-N; synonyms dotriacontyl docosanoate; MetaCyc CPD-7814
dotriacontanyl eicosanoate (cpd24902): formula C52H104O2, charge 0, mass 760.0; SMILES CCCCCCCCCCCCCCCCCCCCCCCCCCCCCCCCOC(=O)CCCCCCCCCCCCCCCCCCC; InChIKey WSTLCLPZBFBUJL-UHFFFAOYSA-N; synonyms dotriacontanyl icosanoate; dotriacontyl eicosanoate; dotriacontyl icosanoate; MetaCyc CPD-7815
dotriacontanyl hexadecanoate (cpd24903): formula C48H96O2, charge 0, mass 704.0; SMILES CCCCCCCCCCCCCCCCCCCCCCCCCCCCCCCCOC(=O)CCCCCCCCCCCCCCC; InChIKey FMGHDGZLCHHZKR-UHFFFAOYSA-N; synonyms dotriacontyl hexadecanoate; MetaCyc CPD-7816
dodecyl tetracosanoate (cpd24904): formula C36H72O2, charge 0, mass 536.0; SMILES CCCCCCCCCCCCCCCCCCCCCCCC(=O)OCCCCCCCCCCCC; InChIKey HAGRZKYNCNHUOF-UHFFFAOYSA-N; MetaCyc CPD-7817
dodecyl hexacosanoate (cpd24905): formula C38H76O2, charge 0, mass 564.0; SMILES CCCCCCCCCCCCCCCCCCCCCCCCCC(=O)OCCCCCCCCCCCC; InChIKey OVICMENYXGQEQJ-UHFFFAOYSA-N; MetaCyc CPD-7818
docosanyl tetracosanoate (cpd24906): formula C46H92O2, charge 0, mass 676.0; SMILES CCCCCCCCCCCCCCCCCCCCCCCC(=O)OCCCCCCCCCCCCCCCCCCCCCC; InChIKey FRFMHEKZBITLOK-UHFFFAOYSA-N; synonyms docosyl tetracosanoate; MetaCyc CPD-7819
docosanyl octadecanoate (cpd24907): formula C40H80O2, charge 0, mass 592.0; SMILES CCCCCCCCCCCCCCCCCCCCCCOC(=O)CCCCCCCCCCCCCCCCC; InChIKey SRKUMCYSWLWLLS-UHFFFAOYSA-N; synonyms docosyl octadecanoate; MetaCyc CPD-7820
docosanyl octacosanoate (cpd24908): formula C50H100O2, charge 0, mass 732.0; SMILES CCCCCCCCCCCCCCCCCCCCCCCCCCCC(=O)OCCCCCCCCCCCCCCCCCCCCCC; InChIKey SYSJGBGVQQOONO-UHFFFAOYSA-N; MetaCyc CPD-7821
docosanyl hexadecanoate (cpd24909): formula C38H76O2, charge 0, mass 564.0; SMILES CCCCCCCCCCCCCCCCCCCCCCOC(=O)CCCCCCCCCCCCCCC; InChIKey FVFPPJUUWBXKFA-UHFFFAOYSA-N; synonyms docosyl hexadecanoate; MetaCyc CPD-7822
docosanyl hexacosanoate (cpd24910): formula C48H96O2, charge 0, mass 704.0; SMILES CCCCCCCCCCCCCCCCCCCCCCCCCC(=O)OCCCCCCCCCCCCCCCCCCCCCC; InChIKey TWQMJZDTLVPBKI-UHFFFAOYSA-N; synonyms docosyl hexacosanoate; MetaCyc CPD-7823
docosanyl eicosanoate (cpd24911): formula C42H84O2, charge 0, mass 620.0; SMILES CCCCCCCCCCCCCCCCCCCCCCOC(=O)CCCCCCCCCCCCCCCCCCC; InChIKey XRBFFXWJPXHRME-UHFFFAOYSA-N; synonyms docosanyl icosanoate; docosyl icosanoate; MetaCyc CPD-7824
docosanyl docosanoate (cpd24912): formula C44H88O2, charge 0, mass 648.0; SMILES CCCCCCCCCCCCCCCCCCCCCCOC(=O)CCCCCCCCCCCCCCCCCCCCC; InChIKey NJIMZDGGLTUCPX-UHFFFAOYSA-N; synonyms docosyl docosanoate; MetaCyc CPD-7825
decyl octacosanoate (cpd24913): formula C38H76O2, charge 0, mass 564.0; SMILES CCCCCCCCCCCCCCCCCCCCCCCCCCCC(=O)OCCCCCCCCCC; InChIKey DSELGPLUEYRTSM-UHFFFAOYSA-N; MetaCyc CPD-7826
decyl hexacosanoate (cpd24914): formula C36H72O2, charge 0, mass 536.0; SMILES CCCCCCCCCCCCCCCCCCCCCCCCCC(=O)OCCCCCCCCCC; InChIKey WRIPGCUGFXONCS-UHFFFAOYSA-N; MetaCyc CPD-7827
carbocerate (cpd24915): formula C27H53O2, charge -1, mass 410.0; SMILES CCCCCCCCCCCCCCCCCCCCCCCCCCC(=O)[O-]; InChIKey VXZBFBRLRNDJCS-UHFFFAOYSA-M; synonyms carboceric acid; heptacosanoate; heptacosanoic acid; MetaCyc CPD-7829
heptadecanoate (cpd24916): formula C17H33O2, charge -1, mass 270.0; SMILES CCCCCCCCCCCCCCCCC(=O)[O-]; InChIKey KEMQGTRYUADPNZ-UHFFFAOYSA-M; synonyms (17:0); CH3-[CH2]15-COO(-); Heptadecanoic_acid; heptadecanoate anion; heptadecanoic acid; margarate; margaric acid; margarinate; MetaCyc CPD-7830; ChEBI 32366; reaction: ATP + CoA + heptadecanoate <=> PPi + AMP + heptadecanoyl-CoA (rxn51852)
pentacosanoate (cpd24919): formula C25H49O2, charge -1, mass 382.0; SMILES CCCCCCCCCCCCCCCCCCCCCCCCC(=O)[O-]; InChIKey MWMPEAHGUXCSMY-UHFFFAOYSA-M; synonyms pentacosanoic acid; MetaCyc CPD-7835; reaction: pentacosanoate <=> 25-hydroxypentacosanoate (rxn37843)